Ligand: DBP
Organism: Homo sapiens
Protein name: D site-binding protein

Receptors in cell-cell communication lists:
- ACKR1 (Atypical chemokine receptor 1): listed by Cellinker (via LIANA), LIANA consensus